# The Vacuolar Protein Sorting-associated Protein (VPS) Family (TC 8.A.225)

Transporter Classification Database family. Class 8: Accessory Factors Involved in Transport; subclass 8.A: Auxiliary transport proteins. 4 transport systems.

8.A.225.1.1  VPS8 protein plays roles in vesicle-mediated protein trafficking of the endocytic membrane transport pathway. It may act as a component of the putative CORVET endosomal tethering complex which is proposed to be involved in the Rab5-to-Rab7 endosome conversion, probably implicating MON1A/B, and via binding SNAREs and SNARE complexes to mediate tethering and docking events during SNARE-mediated membrane fusion. The CORVET complex is proposed to function as a Rab5 effector to mediate early endosome fusion, probably in specific endosome subpopulations (Perini et al. 2014).
Example: VPS8 of Homo sapiens
Protein: VPS8 (Q8N3P4) - Vacuolar protein sorting-associated protein 8 homolog - Homo sapiens (Human) - 1 TMS - Early endosome

8.A.225.1.2  Uncharacterized protein of 1363 aas with 1 N-terminal TMS and possibly 4-5 more TMSs between residues 100 and 330.
Example: UP of Cercospora zeae-maydis SCOH1-5
Protein: KAF2218067.1 - hypothetical protein CERZMDRAFT_55417 - Cercospora zeae-maydis SCOH1-5

8.A.225.1.3  Vacuolar protein sorting-associated protein 8, VPS8, of 1957 aas with 1 N-terminal TMS as well as other peaks of hydrophobicity that might be TMSs.
Example: VPS8 of Mortierella alpina
Protein: KAF9960946.1 - Vacuolar protein sorting-associated protein 8 - Mortierella alpina - 2 TMS

8.A.225.1.4  Golgi CORVET complex core vacuolar protein 8, VPS8, of 1901 aas with one N-terminal TMS.
Example: VPS8 of Nitzschia inconspicua
Protein: KAG7342390.1 - golgi CORVET complex core vacuolar protein 8 - Nitzschia inconspicua - 1 TMS